Organism: Homo sapiens
Source: PanglaoDB, cell type

Members (12):
ARG1, BCL11B, CRLF2, GATA3, ICOS, IL13, IL17RB, IL1RL1, IL5, IL7R, PTGDS, RORA

Category: Nuocytes